Organism: Homo sapiens
EC: 1.14.13.-;1.14.13.n7

Function:
Metabolizes several precarcinogens, drugs, and solvents to reactive metabolites. Inactivates a number of drugs and xenobiotics and also bioactivates many xenobiotic substrates to their hepatotoxic or carcinogenic forms.

Reactions catalysed:
Acetaminophen + NAD => NAPQI + NADH

Enzyme or complex: Cytochrome P450 2E1 (CYP2E1, UniProt P05181)